Reaction: [Protein]-dehydroalanine + 4 H(+) + pyridinium-3,5-bisthiocarboxylate mononucleotide = [Protein]-S-[1-(5-O-phosphono-beta-D-ribofuranosyl)-5-(sulfanylcarbonyl)pyridin-1-ium-3-carbonyl]-L-cysteine
Mass and charge balanced.
Compounds:
- [Protein]-dehydroalanine (MNXM1089633; keggC:C21861), C4H4N2O2*2, charge 0, SMILES [*]NC(=O)C(=C)NC([*])=O
- H(+) (MNXM1; mnx:PROTON), H, charge 1, SMILES [H+]
- pyridinium-3,5-bisthiocarboxylate mononucleotide (MNXM745232; chebi:137372), C12H11NO9PS2, charge -3, SMILES O=C([S-])C1=CC(C(=O)[S-])=C[N+]([C@@H]2O[C@H](COP(=O)([O-])[O-])[C@@H](O)[C@H]2O)=C1
- [Protein]-S-[1-(5-O-phosphono-beta-D-ribofuranosyl)-5-(sulfanylcarbonyl)pyridin-1-ium-3-carbonyl]-L-cysteine (MNXM743700; keggC:C21881), C16H19N3O11PS2*2, charge 1, SMILES [*]NC(=O)[C@H](CSC(=O)C1=C[N+]([C@@H]2O[C@H](COP(=O)(O)O)[C@@H](O)[C@H]2O)=CC(C(=O)S)=C1)NC([*])=O

The same reaction in each source database:
- KEGG: [Protein]-S-[1-(5-O-phosphono-beta-D-ribofuranosyl)-5-(sulfanylcarbonyl)pyridin-1-ium-3-carbonyl]-L-cysteine <=> [Protein]-dehydroalanine + Pyridinium-3,5-bisthiocarboxylate mononucleotide

Names: intrinsic cysteine-dependent pyridinium-3,5-bisthiocarboxylic acid mononucleotide synthase
EC numbers: 4.4.1.37 (intrinsic cysteine-dependent pyridinium-3,5-bisthiocarboxylic acid mononucleotide synthase)
Source identifiers: KEGG R12065
MetaNetX MNXR163629
